Ortholog: proline-rich acidic protein 1
KEGG ortholog K21250
Symbol: PRAP1

## Pathways
Autophagy - animal (map04140)

## Genes in model organisms
Homo sapiens (human): PRAP1
Mus musculus (house mouse): Prap1
Rattus norvegicus (rat): Prap1
